MNXR177775: RXN1A0-6307.c

Reaction: a (3'-hydroxy-2'-(3''-oxobutanoyl)phenyl)-3,5-dioxohexanethioate-[PKS-acp] (MNXM10572) = a holo acp domain within a [polyketide synthase] (MNXM3339) + 4-(3'-acetyl-5'-hydroxy-4'-oxo-1',4'-dihydronapthalen-2'-yl)-3-oxobutanoate (MNXM6102) + H2O (WATER)
Not balanced or not checked.
Compounds:
- a (3'-hydroxy-2'-(3''-oxobutanoyl)phenyl)-3,5-dioxohexanethioate-[PKS-acp] (MNXM10572; metacycM:Actinorhodin-Intermediate-3), C30H39N3O14PS*2, charge -1, SMILES [*]N[C@@H](COP(=O)([O-])OCC(C)(C)[C@@H](O)C(=O)NCCC(=O)NCCSC(=O)CC(=O)CC(=O)CC1=C(C(=O)CC(C)=O)C(O)=CC=C1)C([*])=O
- a holo acp domain within a [polyketide synthase] (MNXM3339; metacycM:Polyketide-ACP-Proteins), C14H25N3O8PS*2, charge -1, SMILES [*]N[C@@H](COP(=O)([O-])OCC(C)(C)[C@@H](O)C(=O)NCCC(=O)NCCS)C([*])=O
- 4-(3'-acetyl-5'-hydroxy-4'-oxo-1',4'-dihydronapthalen-2'-yl)-3-oxobutanoate (MNXM6102; metacycM:CPD1A0-6104), C16H13O6, charge -1, SMILES CC(=O)C1=C(CC(=O)CC(=O)[O-])CC2=C(C1=O)C(O)=CC=C2
- H2O (WATER; mnx:WATER), H2O, charge 0, SMILES [H]O[H]
EC numbers: 4.-.-.-

The same reaction in each source database:
- ModelSEED rxn26493 (RXN1A0-6307.c): Actinorhodin-Intermediate-3 = H2O + 4-(3'-acetyl-5'-hydroxy-4'-oxo-1',4'-dihydronapthalen-2'-yl)-3-oxobutanoate + Polyketide-ACP-Proteins
